Curated chemical-gene interactions, Comparative Toxicogenomics Database
Organism: Rattus norvegicus

The compound results in increased activity of protein:
- Casp3, Casp8, Casp9 (PMID 27255387)

Effects on cell and tissue processes:
- the compound results in increased activation of cysteine-type endopeptidase activity involved in apoptotic process, in Hepatocytes (PMID 27255387)
- the compound results in increased positive regulation of cell death, in Hepatocytes (PMID 27255387)
- the compound results in increased reactive nitrogen species metabolic process, in Hepatocytes (PMID 27255387)

Compound: Synthetic Cathinone (MeSH D000094982)
